Pathway figure: Natural chemical metabolites improving CKD by regulating MQC MQC-targeted natural chemical metabolites include RES, QR, and GA, which improve mitochondrial function through multiple pathways, thereby alleviating CKD
Paper: Pharmacological potential of Chinese botanical drugs in managing chronic kidney disease by targeting mitochondrial quality control. Hongyu Liu, et al. Front Pharmacol. 2026 Feb 19;16(NA). PMC12960602, F4
Automatic matches of the figure's words to Homo sapiens gene names (unchecked): MFN2, MFN1, PINK1, SIRT1, BAX, MTOR, TLR4
Automatic matches of the figure's words to Mus musculus gene names (unchecked): Mfn2, Mfn1, sb, Pink1, Sirt1, sal, Bax, Mtor, Tlr4

Caption: Schematic diagram of natural chemical metabolites improving CKD by regulating MQC MQC-targeted natural chemical metabolites include RES, QR, and GA, which improve mitochondrial function through multiple pathways, thereby alleviating CKD. Abbreviations: RES: resveratrol; QR: quercetin; GA: glycyrrhizic acid; CA: chicoric acid; NG-R1: notoginsenoside R1; APS: astragalus polysaccharide, Pue: puerarin; AS-II: astragaloside II; PAA: poricoic acid A; SB: silybin; AA: asiatic acid; FMN: formononetin; MA: mangiferin; Sal B: salvianolic acid B
